Organism: Homo sapiens

## Subunits
Set1/Ash2 histone methyltransferase complex subunit ASH2 (ASH2L, UniProt Q9UBL3). Component of the Set1/Ash2 histone methyltransferase (HMT) complex, a complex that specifically methylates 'Lys-4' of histone H3, but not if the neighboring 'Lys-9' residue is already methylated. As part of the MLL1/MLL complex it is involved in methylation and dimethylation at 'Lys-4' of histone H3. May function as a transcriptional regulator. May play a role in hematopoiesis.
Proline and serine-rich protein 1 (PROSER1, UniProt Q86XN7)
Histone-lysine N-methyltransferase MLL2 (MLL2, UniProt O14686), EC 2.1.1.43. Histone methyltransferase. Methylates 'Lys-4' of histone H3 (H3K4me). H3K4me represents a specific tag for epigenetic transcriptional activation. Acts as a coactivator for estrogen receptor by being recruited by ESR1, thereby activating transcription.
Histone-lysine N-methyltransferase MLL3 (MLL3, UniProt Q8NEZ4), EC 2.1.1.43. Histone methyltransferase. Methylates 'Lys-4' of histone H3. H3 'Lys-4' methylation represents a specific tag for epigenetic transcriptional activation. Central component of the MLL2/3 complex, a coactivator complex of nuclear receptors, involved in transcriptional coactivation. MLL3 may be a catalytic subunit of this complex. May be involved in leukemogenesis and developmental disorder.
NEDD4-binding protein 2 (N4BP2, UniProt Q86UW6), EC 3.-.-.-. Has 5'-polynucleotide kinase and nicking endonuclease activity. May play a role in DNA repair or recombination.
Nuclear receptor coactivator 6 (NCOA6, UniProt Q14686). Nuclear receptor coactivator that directly binds nuclear receptors and stimulates the transcriptional activities in a hormone-dependent fashion. Coactivates expression in an agonist- and AF2-dependent manner. Involved in the coactivation of different nuclear receptors, such as for steroids (GR and ERs), retinoids (RARs and RXRs), thyroid hormone (TRs), vitamin D3 (VDR) and prostanoids (PPARs). Probably functions as a general coactivator, rather than just a nuclear receptor coactivator. May also be involved in the coactivation of the NF-kappa-B pathway. May coactivate expression via a remodeling of chromatin and its interaction with histone acetyltransferase proteins
PAX-interacting protein 1 (PAXIP1, UniProt Q6ZW49). Involved in DNA damage response and in transcriptional regulation through histone methyltransferase (HMT) complexes. Plays a role in early development. In DNA damage response is required for cell survival after ionizing radiation. In vitro shown to be involved in the homologous recombination mechanism for the repair of double-strand breaks (DSBs). Its localization to DNA damage foci requires RNF8 and UBE2N. Recruits TP53BP1 to DNA damage foci and, at least in particular repair processes, effective DNA damage response appears to require the association with TP53BP1 phosphorylated by ATM at 'Ser-25'. Together with TP53BP1 regulates ATM association. Recruits PAGR1 to sites of DNA damage and the PAGR1:PAXIP1 complex is required for cell survival in response to DNA damage; the function is probbaly independent of MLL-containing histone methyltransferase (HMT) complexes. Promotes ubiquitination of PCNA following UV irradiation and may regulate recruitment of polymerase eta and RAD51 to chromatin after DNA damage. Proposed to be involved in transcriptional regulation by linking MLL-containing histone methyltransferase (HMT) complexes to gene promoters by interacting with promoter-bound transcription factors such as PAX2. Associates with gene promoters that are known to be regulated by KMT2D/MLL2. During immunoglobulin class switching in activated B-cells is involved in trimethylation of histone H3 at 'Lys-4' and in transcription initiation of downstream switch regions at the immunoglobulin heavy-chain (Igh) locus; this function appears to involve the recruitment of MLL-containing HMT complexes.
Retinoblastoma-binding protein 5 (RBBP5, UniProt Q15291). In embryonic stem (ES) cells, plays a crucial role in the differentiation potential, particularly along the neural lineage, regulating gene induction and H3 'Lys-4' methylation at key developmental loci, including that mediated by retinoic acid (By similarity). As part of the MLL1/MLL complex, involved in mono-, di- and trimethylation at 'Lys-4' of histone H3. Histone H3 'Lys-4' methylation represents a specific tag for epigenetic transcriptional activation.
Serine/threonine-protein phosphatase 6 regulatory subunit 3 (PPP6R3, UniProt Q5H9R7). Regulatory subunit of protein phosphatase 6 (PP6). May function as a scaffolding PP6 subunit. May have an important role in maintaining immune self-tolerance.
Lysine-specific demethylase 6A (KDM6A, UniProt O15550), EC 1.14.11.-. Histone demethylase that specifically demethylates 'Lys-27' of histone H3, thereby playing a central role in histone code. Demethylates trimethylated and dimethylated but not monomethylated H3 'Lys-27'. Plays a central role in regulation of posterior development, by regulating HOX gene expression. Demethylation of 'Lys-27' of histone H3 is concomitant with methylation of 'Lys-4' of histone H3, and regulates the recruitment of the PRC1 complex and monoubiquitination of histone H2A.
WD repeat-containing protein 5 (WDR5, UniProt P61964). Contributes to histone modification. May position the N-terminus of histone H3 for efficient trimethylation at 'Lys-4'. As part of the MLL1/MLL complex it is involved in methylation and dimethylation at 'Lys-4' of histone H3. H3 'Lys-4' methylation represents a specific tag for epigenetic transcriptional activation. As part of the NSL complex it may be involved in acetylation of nucleosomal histone H4 on several lysine residues. May regulate osteoblasts differentiation.
Zinc finger protein 281 (ZNF281, UniProt Q9Y2X9). Transcription repressor that plays a role in regulation of embryonic stem cells (ESCs) differentiation. Required for ESCs differentiation and acts by mediating autorepression of NANOG in ESCs: binds to the NANOG promoter and promotes association of NANOG protein to its own promoter and recruits the NuRD complex, which deacetylates histones. Not required for establishement and maintenance of ESCs (By similarity). Represses the transcription of a number of genes including GAST, ODC1 and VIM. Binds to the G-rich box in the enhancer region of these genes.

Enzyme or complex: UTX-MLL2/3 complex